ModelSEED biochemistry: EC 3.11.1

3 reactions.

2-Phosphonoacetaldehyde phosphonohydrolase (rxn00537): H2O + Phosphonoacetaldehyde => Phosphate + H+ + Acetaldehyde. EC 3.11.1.1; KEGG R00747; MetaCyc PHOSPHONOACETALDEHYDE-HYDROLASE-RXN; BiGG PALDP, PPACAH; Rhea 18905, 18906, 18907, 18908; also called 2-oxoethylphosphonate phosphonohydrolase; 2-phosphonoacetylaldehyde phosphonohydrolase; Phosphonoacetaldehyde hydrolase; phosphonatase
Phosphonoacetate phosphonohydrolase (rxn00228): H2O + Fosfonet => Phosphate + Acetate + H+. EC 3.11.1.2; KEGG R00318; MetaCyc 3.11.1.2-RXN; Rhea 16749, 16750, 16751, 16752; also called phosphonoacetate hydrolase
R08200 (rxn11734): H2O + 3-Phosphonopyruvate => Phosphate + Pyruvate + H+. EC 3.11.1.3; dG'0 -16.7 +/- 0.8 kcal/mol (eQuilibrator); KEGG R08200; MetaCyc 3.11.1.3-RXN; Rhea 16673, 16674, 16675, 16676; also called PPH; phosphonopyruvate hydrolase